MNXR170833: reaction in the MetaNetX namespace

Reaction: a menaquinone (MNXM1088960) + sulfite (MNXM726339) + H2O (WATER) = a menaquinol (MNXM1088961) + sulfate (MNXM58)
Not balanced or not checked.
Compounds:
- a menaquinone (MNXM1088960; rheaP:9537)
- sulfite (MNXM726339; chebi:17359), O3S, charge -2, SMILES O=S([O-])[O-]
- H2O (WATER; mnx:WATER), H2O, charge 0, SMILES [H]O[H]
- a menaquinol (MNXM1088961; rheaP:9539)
- sulfate (MNXM58; chebi:16189), O4S, charge -2, SMILES O=S(=O)([O-])[O-]

The same reaction in each source database:
- Rhea 57012: a menaquinone + sulfite + H2O = a menaquinol + sulfate
